Equation: a 1-O-alkyl-sn-glycerol + ATP = a 1-O-alkyl-sn-glycero-3-phosphate + ADP + H(+)
Participants:
- a 1-O-alkyl-sn-glycerol [1-O-alkyl-sn-glycerol]: CHEBI:15850; formula C3H7O3R, charge 0; SMILES *OC[C@@H](O)CO
- ATP [ATP(4−)]: CHEBI:30616; formula C10H12N5O13P3, charge -4; SMILES Nc1ncnc2c1ncn2[C@@H]1O[C@H](COP(=O)([O-])OP(=O)([O-])OP(=O)([O-])[O-])[C@@H](O)[C@H]1O
- a 1-O-alkyl-sn-glycero-3-phosphate [1-alkyl-sn-glycerol 3-phosphate(2−)]: CHEBI:58014; formula C3H6O6PR, charge -2; SMILES [1*]OC[C@@H](O)COP(=O)([O-])[O-]
- ADP [ADP(3−)]: CHEBI:456216; formula C10H12N5O10P2, charge -3; SMILES Nc1ncnc2c1ncn2[C@@H]1O[C@H](COP(=O)([O-])OP(=O)([O-])[O-])[C@@H](O)[C@H]1O
- H(+) [hydron]: CHEBI:15378; formula H, charge 1; SMILES [H+]
Reaction SMILES (left to right): *OC[C@@H](O)CO.NC1=NC=NC2=C1N=CN2[C@@H]1O[C@H](COP(=O)([O-])OP(=O)([O-])OP(=O)([O-])[O-])[C@@H](O)[C@H]1O>>[1*]OC[C@@H](O)COP(=O)([O-])[O-].NC1=NC=NC2=C1N=CN2[C@@H]1O[C@H](COP(=O)([O-])OP(=O)([O-])[O-])[C@@H](O)[C@H]1O.[H+]
Status: approved, chemically balanced.
General form of 1 reaction(s):
- 1-O-hexadecyl-sn-glycerol + ATP = 1-O-hexadecyl-sn-glycero-3-phosphate + ADP + H(+) (RHEA:41672)

Enzymes curated in Swiss-Prot (11 proteins, 5 organisms):
- Homo sapiens (Human): DGKA (P23743; physiological direction left-to-right; by similarity); DGKQ (P52824; physiological direction left-to-right; experimental; PMID:22627129); DGKZ (Q13574; physiological direction left-to-right; experimental; PMID:22627129)
- Rattus norvegicus (Rat): Dgkq (D3ZEY4; physiological direction left-to-right; by similarity); Dgkz (O08560; physiological direction left-to-right; by similarity); Dgka (P51556; physiological direction left-to-right; experimental; PMID:22627129)
- Bos taurus (Bovine): DGKA (A0JN54; physiological direction left-to-right; by similarity)
- Mus musculus (Mouse): Dgka (O88673; physiological direction left-to-right; by similarity); Dgkq (Q6P5E8; physiological direction left-to-right; by similarity); Dgkz (Q80UP3; physiological direction left-to-right; by similarity)
- Sus scrofa (Pig): DGKA (P20192; physiological direction left-to-right; by similarity)

Literature: PMID:4369816

Enzyme classification: EC 2.7.1.93, alkylglycerol kinase
Gene Ontology function: GO:0047649 alkylglycerol kinase activity
Cross-references: MetaCyc ALKYLGLYCEROL-KINASE-RXN; KEGG R04126
Rhea entry RHEA:16937.
